7-Hydroxyflavone (cpd08127) in ModelSEED biochemistry

formula C15H9O3, charge -1, mass 238.0; SMILES O=c1cc(-c2ccccc2)oc2cc([O-])ccc12; InChIKey MQGPSCMMNJKMHQ-UHFFFAOYSA-M

Synonyms: 7-Hydroxy-2-phenyl-4-benzopyrone; 7-hydroxy-2-phenyl-4-benzopyrone

KEGG C11264; MetaCyc CPD-8141

Consumed in:
- 7-Hydroxyflavone + UDP-GLUCOSE <=> UDP + 7-O-beta-D-glucosyl-7-hydroxyflavone (rxn24849, EC 2.4.1.-)
- UDP-glucose + 7-Hydroxyflavone <=> UDP + 7-O-beta-D-glucosyl-7-hydroxyflavone (rxn37354, EC 2.4.1.-)